2,6-Dihydroxycyclohexane-1-carboxyl-CoA (cpd06716) in ModelSEED biochemistry

formula C28H42N7O19P3S, charge -4, mass 906.0; SMILES CC(C)(COP(=O)([O-])OP(=O)([O-])OC[C@H]1O[C@@H](n2cnc3c(N)ncnc32)[C@H](O)[C@@H]1OP(=O)([O-])[O-])[C@@H](O)C(=O)NCCC(=O)NCCSC(=O)C1C(O)CCCC1O; InChIKey IDVOAQDDLQQSLO-CXCAYBSSSA-J

KEGG C09824

Consumed in:
- 2,6-Dihydroxycyclohexane-1-carboxyl-CoA => H2O + 6-Hydroxycyclohex-1-enecarbonyl-CoA (rxn03881, EC 4.2.1.-)
- 2,6-Dihydroxycyclohexane-1-carboxyl-CoA + A <=> 6-Oxo-2-hydroxycyclohexane-1-carboxyl-CoA + AH2 (rxn06939, EC 1.1.-.-)